# glutamine N-acyltransferase
EC 2.3.1.68
Class: Transferases > Acyltransferases > Transferring groups other than aminoacyl groups
Systematic name: acyl-CoA:L-glutamine N-acyltransferase

Reaction:
- acyl-CoA + L-glutamine = CoA + N-acyl-L-glutamine

Reactions in KEGG:
- Acyl-CoA + L-Glutamine <=> CoA + N-Acyl-L-glutamine (R00577)

Substrates:
- acyl-CoA; L-glutamine

Products:
- CoA; N-acyl-L-glutamine

Comment:
- Phenylacetyl-CoA and (indol-3-yl)acetyl-CoA, but not benzoyl-CoA, can act as acyl donors. Not identical with EC 2.3.1.13 glycine N-acyltransferase or EC 2.3.1.71 glycine N-benzoyltransferase.

Orthologs:
- glutamine N-acyltransferase (GLYATL1, K22442): human GLYATL1B, GLYATL1

History:
- EC 2.3.1.68 created 1984

References:
- Webster LT et al. Identification of separate acyl- CoA:glycine and acyl-CoA:L-glutamine N-acyltransferase activities in mitochondrial fractions from liver of rhesus monkey and man. J Biol Chem 251:3352-8 (1976) PMID:931988
